8-phenyltheophylline
organism not stated, Comparative Toxicogenomics Database, MeSH C028322

Interactions in context:
- 8-phenyltheophylline binds to and results in decreased activity of ADORA1 protein (PMID 8720578, 9218695)
